Organism: Mycoplasma genitalium G37
Source: MgenCyc 16.0

This is the pathway salvage pathways of pyrimidine deoxyribonucleotides

Identifier: PWY0_181
Pathway class: Pathway
